Alterations in Morphology and Adult Neurogenesis in the Dentate Gyrus of Patched1 Heterozygous Mice.
Alterations in Morphology and Adult Neurogenesis in the Dentate Gyrus of Patched1 Heterozygous Mice. Francesca Antonelli, et al. Front Mol Neurosci. 2018;11:168. PMC5974030, F7

Schematic model in which Shh pathway activation positively feeds into the activities of the Notch signaling pathway resulting in upregulation of TLX, a direct target of Notch1/RBPJ, positively regulated by Sox2 and overexpressed in the DG of Ptch1+/− mice. TLX is a critical transcription factors for balancing neural stem cells (NSCs) maintenance with neuronal differentiation and its upregulation is likely to promote neurogenic division and repress terminal differentiation, leading to transit amplifyingprogenitor (TAP) cells accumulation and depletion of newborn neurons and astrocytes. The outcomes of this dysregulation are morphological and cellular and molecular defects in the hippocampus of Ptch1+/− mice that are fully compatible with the phenotype of TLX Tg mice showing DG elongation and enhanced proliferation of neural progenitors. Significantly up- and down-regulated genes are indicated in red and blue, respectively. Activation (arrow lines); inhibition (cut lines).

Text mining of the figure suggests these Homo sapiens genes: SHH, NEUROG2, PAX6, HEY1, GLI1, HEY2, NEUROG1, GFAP, SOX2, DCX, PTCH1
